Organism: Pseudomonas putida (strain W619)

Member: GTP 3',8-cyclase, gene moaA (PputW619_3906), UniProt B1JCW0, EC 4.1.99.22
  GTP + AH2 + S-adenosyl-L-methionine = (8S)-3',8-cyclo-7,8-dihydroguanosine 5'-triphosphate + 5'-deoxyadenosine + L-methionine + A + H(+) [RHEA:49576]
  Cofactors: [4Fe-4S] cluster
  Evidence for the pathway: by sequence model
Member: Cyclic pyranopterin monophosphate synthase, gene moaC (PputW619_0899), UniProt B1J176, EC 4.6.1.17
  (8S)-3',8-cyclo-7,8-dihydroguanosine 5'-triphosphate = cyclic pyranopterin phosphate + diphosphate [RHEA:49580]
  Evidence for the pathway: by sequence model

Pathway: molybdopterin biosynthesis (cofactor biosynthesis) in Pseudomonas putida (strain W619).
